Pathway figure: Drug resistance related to aberrant glycosylation in colorectal cancer
Paper: Drug resistance related to aberrant glycosylation in colorectal cancer. Ninon Very, et al. Oncotarget. 2018 Jan 2;9(1):1380-1402. PMC5787446, Figure 2

Caption: The HBP pathway produces the nucleotide sugar UDP-GlcNAc in a nutrient-dependent manner. UDP-GlcNAc is critical for most kinds of glycosylation including N-glycosylation, O-GalNAc-based glycosylation and O-GlcNAcylation. In this sense, glycan structures are modified according to the metabolic status of the cell. The abnormal glycosylation which occurs in cancer cells can be attributed to abundance and availability of nucleotide sugars, acceptor substrates or cofactors in the same way as altered expression or activity, or mislocalization of glycosyltransferases. The most frequent abnormal glycosylations observed in CRC are increased branched- and sialylated-N-glycans, truncated mucin-type O-glycans, increased fucosylation and sialylation of Lewis antigens and increased O-GlcNAcylation. Green and red arrows indicate respectively increased and decreased availability of nutrients and nucleotide sugars, or expression or activity of glycosyltransferases in CRC. Acetyl-coA: acetyl-coenzyme A; Fru-6-P: fructose-6-phosphate; Glc-6-P: glucose-6-phosphate; GlcN-6-P: glucosamine-6-phosphate; GlcNAc-6-P: N-acetylglucosamine-6-phosphate; GlcNAc-1-P: N-acetylglucosamine-1-phosphate; Glu: glutamic acid; UTP: uridine triphosphate; PPi: inorganic pyrophosphate.
